Galactosylceramide sulfotransferase (GAL3ST1, UniProt Q99999)

Organism: Homo sapiens
EC: 2.8.2.11

Function:
Catalyzes the sulfation of membrane glycolipids. Seems to prefer beta-glycosides at the non-reducing termini of sugar chains attached to a lipid moiety. Catalyzes the synthesis of galactosylceramide sulfate (sulfatide), a major lipid component of the myelin sheath and of monogalactosylalkylacylglycerol sulfate (seminolipid), present in spermatocytes (By similarity). Also acts on lactosylceramide, galactosyl 1-alkyl-2-sn-glycerol and galactosyl diacylglycerol (in vitro).

Reactions catalysed:
Galactosylceramide (d18:1/18:0)  + Phosphoadenosine phosphosulfate => 3-O-Sulfogalactosylceramide (d18:1/18:0) + Adenosine 3',5'-diphosphate
Galabiosylceramide (d18:1/18:0) + Phosphoadenosine phosphosulfate => Galabiosylceramide-sulfate + Adenosine 3',5'-diphosphate
Galabiosylceramide (d18:1/18:0) + Phosphoadenosine phosphosulfate => Adenosine 3',5'-diphosphate + Galabiosylceramide sulfate (d18:1/18:0)